Diagram of structural changes that occur during elongation
Trigger loop folding determines transcription rate of Escherichia coli’s RNA polymerase. Yara X. Mejia, et al. Proc Natl Acad Sci U S A. 2015 Jan 20;112(3):743-748. PMC4311812, F5

Diagram of structural changes that occur during elongation. Template DNA is shown in gold, RNA in blue; the TL structure is shown in red and the BH in green. (From Left to Right) The complex is in a posttranslocated position in which the NTP binding site is available for the next NTP to bind, and the polymerase is in an open conformation with an unfolded TL. Here the colored circles represent the four types of NTPs in solution. Next, once NTP binds, the TL folds into its double helical structure putting the polymerase in a closed conformation, which blocks the secondary channel and correctly positions the incoming NTP so incorporation can occur. After NTP incorporation is complete, the resulting PPi is released, the TL unfolds and the polymerase again adopts an open conformation. After nucleotide incorporation, the polymerase is in a pretranslocated state, and movements of the BH and the unfolded TL then take the polymerase to the posttranslocated state for the start of another cycle. The diagram also shows the pausing pathway, in which the TL is partially unfolded and the 3′ end of the RNA is displaced from the catalytic site of the enzyme. The structures used are based on the T. Thermopilus crystal structures in the absence [Protein Data Bank (PDB) ID code 2O5I] and presence (PDB ID code 2O5J) of NTP, and the paused state is based on the Pol II backtracked structure (PDB ID code 3GTJ). (Inset) Simplified kinetic scheme.

Possible Homo sapiens genes, matched automatically to the figure's text: BPIFA4P, KAT5, METTL8, ITFG1, TIPRL, ERVK-9, ERVK-11, ERVK-19
